Cholesterol, HDL
Mesocricetus auratus, Comparative Toxicogenomics Database, MeSH D008076

Effects on cell and tissue processes:
- [[Coconut Oil co-treated with Cholesterol, Dietary co-treated with Cholic Acid] results in decreased cholesterol homeostasis] which results in decreased abundance of Cholesterol, HDL, in Plasma (PMID 25381951)
- geraniol inhibits the reaction [[[Coconut Oil co-treated with Cholesterol, Dietary co-treated with Cholic Acid] results in decreased cholesterol homeostasis] which results in decreased abundance of Cholesterol, HDL], in Plasma (PMID 25381951)
- [Dietary Fats affects cholesterol metabolic process] which results in increased abundance of Cholesterol, HDL, in Serum (PMID 37459939)
- [LDLR protein affects cholesterol metabolic process] which results in increased abundance of Cholesterol, HDL, in Serum (PMID 37459939)
- LDLR protein affects the reaction [[Dietary Fats affects cholesterol metabolic process] which results in increased abundance of Cholesterol, HDL], in Serum (PMID 37459939)
- [[Butter co-treated with Cholesterol, Dietary] affects lipid homeostasis] which results in increased abundance of Cholesterol, HDL, in Plasma (PMID 15735083)
- [Butter results in decreased lipid homeostasis] which results in decreased abundance of Cholesterol, HDL, in Serum (PMID 16631440)
- [[Rapeseed Oil co-treated with Cholesterol, Dietary] affects lipid homeostasis] which results in increased abundance of Cholesterol, HDL, in Plasma (PMID 15735083)
- [Rapeseed Oil results in decreased lipid homeostasis] which results in decreased abundance of Cholesterol, HDL, in Serum (PMID 16631440)
- [[Soybean Oil co-treated with Cholesterol, Dietary] affects lipid homeostasis] which results in increased abundance of Cholesterol, HDL, in Plasma (PMID 15735083)
- [[Coconut Oil co-treated with Cholesterol, Dietary co-treated with Cholic Acid] results in increased positive regulation of lipoprotein metabolic process] which results in decreased abundance of Cholesterol, HDL, in Plasma (PMID 25218494)
- geraniol inhibits the reaction [[[Coconut Oil co-treated with Cholesterol, Dietary co-treated with Cholic Acid] results in increased positive regulation of lipoprotein metabolic process] which results in decreased abundance of Cholesterol, HDL], in Plasma (PMID 25218494)
